Organism: Escherichia coli K-12 MG1655
Source: RegulonDB 14.5
Location: 514401-515773, reverse strand
Promoter sequences: the transcription start is the capital letter

Genes in order:
1. qmcA (b0489): PHB domain-containing protein QmcA
2. ybbJ (b0488): NfeD-like family protein YbbJ

Transcription units:
- qmcA, ybbJ, from promoter qmcAp, start -50 from qmcA, sequence tttatccttcgcaggaataagggggaactctctttcagtaatcaggtataatttgtttaaTcaagcagcaattttgctgat. Weak evidence.

Operon: qmcA-ybbJ
